N-acetylmethionine
Mus musculus, Comparative Toxicogenomics Database, MeSH C006379

Effects on cell and tissue processes:
- [Diquat affects amino acid metabolic process] which results in decreased abundance of N-acetylmethionine, in Kidney (PMID 36851058)
- [[Dronabinol co-treated with enterotoxin B, staphylococcal] affects carnitine metabolic process] which affects the abundance of N-acetylmethionine, in Serum (PMID 32872332)
